Type: complex
Organism: Homo sapiens

Curated causal relations that act on it:
Oxytocin (Oxytocin-neurophysin 1 proprotein) up-regulates [this complex] (indirect).
  Evidence (PMID 33536967; Homo sapiens): OT inhibits corticotropin-releasing factor (CRF) mRNA expression at the hypothalamus, resulting in antistress and anti-anxiety effects  It has been demonstrated that the inhibitory effect of OT on CRF mRNA expression is not a direct one on CRF neurons. GABAergic neurons are present in the surroundings of the PVN (peri-PVN). These GABA-projecting neurons into the PVN inhibits CRF expression via GABAA receptors

DGC (complex: DTNB, DMD, LAMA2, NOS1, CAV3, SGCG, SNTA1, SNTB2, SNTB1, DAG1, SGCB, SGCA, SGCD, SNTG1, SNTG2, DTNA) up-regulates the quantity of [this complex] by binding.
  Evidence (PMID 22626542; Homo sapiens, neuron, glial cell): In brain, the DGC is involved in the organisation of GABA(A) receptors (GABA(A)Rs) and aquaporin-4 (AQP4)-containing protein complexes in neurons and glia, respectively. DGC-like complexes function in the postsynaptic clustering and stabilisation of GABAARs in a subset of inhibitory GABAergic synapses.

flumazenil (chemical) up-regulates the activity of [this complex] by chemical activation.
  Evidence (PMID 18790874; Homo sapiens, central nervous system; brain): Receptors containing the alpha4 or alpha6 subunits, together with beta and gamma2, do not bind the traditional BZ agonists, including zolpidem, but demonstrate high affinity for some ligands, notably the imidazobenzodiazepines such as flumazenil and Ro15-4513, or bretazenil

gamma-aminobutyric acid (small molecule) up-regulates the activity of [this complex] by chemical activation.
  Evidence (PMID 18790874; Homo sapiens; brain): Gamma-Aminobutyric acid (GABA1), the major inhibitory neurotransmitter in the brain, exerts its action via ionotropic GABAA and metabotropic GABAB receptors. GABAA receptors (GABAA-Rs) are the major inhibitory receptors in the central nervous system (CNS).

hydrogencarbonate (small molecule) up-regulates the activity of [this complex] by chemical activation.
  Evidence (PMID 26136660; Homo sapiens, neuron): The raise in the intracellular bicarbonate concentration may augment the depolarizing efflux of bicarbonate upon activation of GABAA receptors; however, both transporters also extrude chloride and thereby increase the gradient for a hyperpolarizing chloride current.

GABRA4 (Gamma-aminobutyric acid receptor subunit alpha-4) is a component of [this complex].
  Evidence (PMID 18790874; Homo sapiens, central nervous system; brain, See table 3 for identified complexes): The assembly of GABAA-R as heteropentamers produces complex subtype heterogeneity in structure, which is the major determinant of their pharmacological profile. Evidence is greatly in favor of a pentameric receptor and most GABAA-R subtypes are formed from two copies of a single alpha, two copies of a single beta, and one copy of another subunit, such as gamma, delta, or epsilon.

GABRB1 (Gamma-aminobutyric acid receptor subunit beta-1) is a component of [this complex].
  Evidence (PMID 18790874; Homo sapiens; brain, See table 3 for identified complexes): The assembly of GABAA-R as heteropentamers produces complex subtype heterogeneity in structure, which is the major determinant of their pharmacological profile. Evidence is greatly in favor of a pentameric receptor and most GABAA-R subtypes are formed from two copies of a single alpha, two copies of a single beta, and one copy of another subunit, such as gamma, delta, or epsilon.

GABRG2 (Gamma-aminobutyric acid receptor subunit gamma-2) is a component of [this complex].
  Evidence (PMID 18790874; Homo sapiens, central nervous system; brain, See table 3 for identified complexes): The assembly of GABAA-R as heteropentamers produces complex subtype heterogeneity in structure, which is the major determinant of their pharmacological profile. Evidence is greatly in favor of a pentameric receptor and most GABAA-R subtypes are formed from two copies of a single alpha, two copies of a single beta, and one copy of another subunit, such as gamma, delta, or epsilon.

Regulated entity: GABA-A (a4-b1-g2) receptor
Identifier: SIGNOR-C333
Members: GABRB1, GABRG2, GABRA4